Caption: Generation of SPR zebrafish lines (Tol2 method). Pathway-specific responsive/regulatory elements (REs) can be obtained from literature data or predicted by in silico analysis (e.g. through UCSC Genome Browser) of conserved regions close to known target genes. To enhance the responsiveness of the planned reporter, REs can be multimerized, thus potentially recruiting more signal-dependent transcription factors (TF). Multimerized REs are cloned upstream of a Reporter gene coding for a fluorescent protein, provided with minimal promoter (MP) and polyA signal site (polyA), exploiting, for instance, the Gateway-based recombination cloning strategy. For Tol2 transgenesis, the complete transgene is cloned into a final destination vector with Tol2 integration sites. The construct is then co-injected into zebrafish zygotes along with the Tol2 transposase messenger RNA. The corresponding translated enzyme catalyzes the integration of the transgene into the zebrafish genome. F0 embryos are screened for their fluorescence (which may vary among individuals) and raised to adulthood (ca. 3 months). Putative founders are outcrossed with wild type fish and their F1 progeny screened for stable transgene integration and inheritance pattern
Paper: Generation and application of signaling pathway reporter lines in zebrafish. Enrico Moro, et al. Mol Genet Genomics. 2013 Jun;288(5-6):231-242. PMC3664755, Fig. 1
Pathway figure: Generation of SPR zebrafish lines (Tol2 method)
